Reaction: Ganglioside GM1 (homo sapiens) (MNXM1103858) + N-acetyl-beta-neuraminate (MNXM1106047) = GD1b (homo sapiens) (MNXM1103865) + H2O (WATER)
Not balanced or not checked.

The same reaction in each source database:
- BiGG: N-Acetylneuraminate + Ganglioside GM1 (homo sapiens) = H2O H2O + GD1b (homo sapiens)

Names: Sialidase, Cytosol (Neu2); Sialidase, Plasma Membrane (Neu3)

Source identifiers: BiGG NEU22, BiGG NEU33e
MetaNetX MNXR159768
